PUS7 (SGD:S000005769)
GO-CAM causal activity model. Organism: Saccharomyces cerevisiae S288C.

Annotated activities:
- PUS7 acts in enzyme-directed rRNA pseudouridine synthesis [PMID 18332121]
- PUS7 acts in mRNA pseudouridine synthesis [PMID 25192136]
- PUS7 acts in mRNA pseudouridine synthesis (part of response to reactive oxygen species; occurs in cytoplasm) [PMID 41997936]
- PUS7 acts in mRNA pseudouridine synthesis (part of stress response to metal ion; occurs in cytoplasm) [PMID 41997936]
- PUS7 acts in tRNA pseudouridine synthesis [PMID 14561887]
- PUS7 acts in mRNA pseudouridine synthesis (input SPI1) [PMID 25219674]
- PUS7 acts in snRNA pseudouridine synthesis [PMID 12682021, PMID 14561887]
- PUS7 has pseudouridine synthase activity [PMID 12682021, PMID 18332121]
Other statements:
- PUS7 (located in cytoplasm) [PMID 25219674]
- PUS7 (located in nucleus) [PMID 14562095]
- PUS7 (located in nucleus) [PMID 25219674]